Organism: Saccharomyces cerevisiae S288C
Source: Saccharomyces Genome Database

Repressed targets (3):
- NUM1 (YDR150W), Num1p
- RIM4 (YHL024W), Rim4p: Western blot, meiotic cell cycle
- MDM36 (YPR083W), Mdm36p

Regulator: IME2
Regulator gene: YJL106W, protein kinase IME2
